EC 3.13.1 (BRENDA)
BRENDA pathways: cysteine metabolism
KEGG pathways: Aminobenzoate degradation; Cysteine and methionine metabolism
MetaCyc pathways: 3,3'-thiodipropanoate degradation; 4,4'-disulfanediyldibutanoate degradation; L-cysteine degradation I; anguibactin biosynthesis; chlorpyrifos degradation; formaldehyde oxidation III (mycothiol-dependent); formaldehyde oxidation V (bacillithiol-dependent); hypotaurine degradation; parathion degradation